Cinmethylin
KEGG compound C10903

Properties:
Formula: C18H26O2
Exact mass: 274.1933
Mol weight: 274.40

Classification:
Pesticides > Pesticides > Herbicides > Others

Cross-references:
CAS: 87818-31-3
PubChem: 13086
NIKKAJI: J410.544C
